Relations of Homo sapiens ORMDL3 in Comparative Toxicogenomics Database, through Pathway Commons
Pathway Commons computed the links between genes from records about chemicals. Many just mean that two genes share a chemical or a treatment in the cited papers.

ORMDL3 controls expression of ADAM33 [PMID 27784618]; CCL17 [PMID 27784618]; CXCL8 [PMID 27784618]; MMP2 [PMID 27784618]; TSLP [PMID 27784618].
ORMDL3 has its expression controlled by INS [PMID 28628672].
ORMDL3 is affected by 2,3,7,8-tetrachlorodibenzodioxine [PMID 17942748, 21632981]; 3-isobutyl-1-methyl-7H-xanthine [PMID 28628672]; Arsenic [PMID 25304211]; N-acetyl-L-cysteine [PMID 27784618]; aflatoxin B1 [PMID 20106945]; atrazine [PMID 22378314]; benomyl [PMID 27784618]; benzo[a]pyrene [PMID 27901495]; bisphenol A [PMID 25181051, 28628672, 30903817, 31601247]; cadmium atom [PMID 35301059]; dexamethasone [PMID 28628672]; indometacin [PMID 28628672]; ivermectin [PMID 32959892]; paracetamol [PMID 21420995, 22230336]; picoxystrobin [PMID 33512557]; potassium dichromate [PMID 23718831]; sodium arsenite [PMID 33939924]; sunitinib [PMID 31533062]; thifluzamide [PMID 33512557]; torcetrapib [PMID 23228038]; trichostatin A [PMID 28542535]; urethane [PMID 28818685]; valproic acid [PMID 25979313].
ORMDL3 is in a complex with CAPRIN1.